L-valine biosynthesis in Cryptococcus neoformans (strain H99 / ATCC 208821 / CBS 10515 / FGSC 9487) (Cryptococcus neoformans var. grubii serotype A)

Class: Amino-acid biosynthesis

Sub-pathway: L-valine from pyruvate
Step 1 of 4: Acetolactate synthase, mitochondrial, gene ILV2, UniProt Q6SSJ3, EC 2.2.1.6
  2 pyruvate + H(+) = (2S)-2-acetolactate + CO2 [RHEA:25249]
  Cofactors: Mg(2+), thiamine diphosphate
  Location: Mitochondrion
